A drug

[Properties]
  Formula: C19H22ClN5O
  Exact mass: 371.1513
  Mol weight: 371.86

[Efficacy]
  Tranquilizer, Antidepressant, Serotonin antagonist and reuptake inhibitor (SARI)

[Targets]
  SLC6A4 (HTT)
  HTR2

[Pathways of the targets]
  Neuroactive ligand-receptor interaction (hsa04080)
  Serotonergic synapse (hsa04726)

[Metabolism]
  Enzyme: CYP3A4, CYP2D6

[Class]
  Neuropsychiatric agent
  DG03056  Serotonin antagonist and reuptake inhibitor (SARI)
  Metabolizing enzyme substrate
  DG01644  CYP2D6 substrate
  DG01633  CYP3A/CYP3A4 substrate
  DG02913  CYP3A4 substrate

Name of this drug: Trazodone (INN)
KEGG drug D08626
Also called: Trittico (TN)

[Classification]
  Anatomical Therapeutic Chemical (ATC) classification > N NERVOUS SYSTEM > N06 PSYCHOANALEPTICS > N06A ANTIDEPRESSANTS > N06AX Other antidepressants > N06AX05 Trazodone
  Drug groups > Neuropsychiatric agent > DG03056  Serotonin antagonist and reuptake inhibitor (SARI) > DG00952  Trazodone
  Drug groups > Metabolizing enzyme substrate > DG01644  CYP2D6 substrate > DG00952  Trazodone
  Drug groups > Metabolizing enzyme substrate > DG01633  CYP3A/CYP3A4 substrate > DG02913  CYP3A4 substrate > DG00952  Trazodone
  Target-based classification of drugs > G Protein-coupled receptors > Rhodopsin family > Serotonin > HTR2
  Target-based classification of drugs > Transporters > Solute carrier family > SLC6 > SLC6A4 (HTT)
  Drug metabolizing enzymes and transporters [br08309.html] > Drug metabolizing enzymes

[Comment]
  triazolopyridines
  Same as: C07156
  ATC code: N06AX05
  Chemical structure group: DG00952
  Product (DG00952): D00820<JP/US>

[Cross-references]
  CAS: 19794-93-5
  PubChem: 96025310
  ChEBI: 9654
  LigandBox: D08626
  J-GLOBAL: J10.767K
